POLR1A: innate immunity interactions
Curated in InnateDB. Organism: Homo sapiens.

RNF2 (RING1B) physically associates with POLR1A (physical association). anti bait coimmunoprecipitation, epithelial cell, prostate gland, PMID 24457600